Subunit: PYCR1
Organism: Homo sapiens

Complexes listed under this subunit:
1. Pyrroline-5-carboxylate reductase 1 complex: PYCR1 x5 [ComplexPortal, PDB; PMID 14755292; PDB:8td4, PDB:6xoz, PDB:5uaw, PDB:8td0, PDB:8tcx, PDB:8tdc, PDB:8tcv, PDB:6xp1]